Glycan: (GlcNAc)5 (LFuc)1 (Man)3 (Asn)1
KEGG glycan G10774

Properties
  Mass: 1648.5 (Asn)
  Composition: (GlcNAc)5 (LFuc)1 (Man)3 (Asn)1

Cross-references
  CCSD
  :
  5095
  7803
  15335
  18933
  41732
  45824
  GlyTouCan:
  G61207RZ
  JCGGDB:
  JCGG-STR005993

References
  Ikeda K et al. Localization of N-linked carbohydrate chains in glycoprotein ZPA of the bovine egg zona pellucida. Eur J Biochem 269:4257-66 (2002) PMID:12199704
